Activation of the PI3-kinase/Akt pathway by VacA
Molecular Mechanism of Helicobacter pylori-Induced Gastric Cancer. Majid Alipour. J Gastrointest Cancer. 2020 Sep 14 :1-8. PMC7487264, Fig. 3

Activation of the PI3-kinase/Akt pathway by VacA. PI 3 kinase is associated through its SH2 domain in the activated receptor tyrosine kinase. PI 3kinase phosphorylates the 3 position of inositol, converting phosphatidylinositol 4,5-bisphosphate to phosphatidylinositol 3,4,5- triphosphate. Akt binds to plasma membranes by binding to phosphatidylinositol 3,4,5-triphosphate. It is then activated as a result of phosphorylation by two other protein kinases (PDK1 and mTORC2) that also bind PIP3. The GSK-3 is inhibited by Akt phosphorylation. Inactivated GSK3β is inactivated and leads to the accumulation of β-catenin in the cytoplasm. In the presence of VacA, GSK3β is inactivated and conducts to the accumulation of β-catenin in the cytoplasm. The β-catenin enters the nucleus where it acts as a coactivator TCF and LEF transcription factor for activating transcription of β-catenin-dependent genes such as cyclin D1. High expression of cyclin D1 is associated with cancer.

Text mining of the figure suggests these Homo sapiens genes: PI3, APC, CTNNB1, CCND1
